A lipid-related gene of Saccharomyces cerevisiae S288c (LIPID MAPS Proteome Database).

EC Number: 5.3.3.-
Function: Converts 3,5-dienoyl-CoAs to the corresponding 2,4- dienoyl-CoAs. Involved in fatty acid metabolism. Required for ECI1 to be peroxisomal located. {ECO:0000269 PubMed:10381339, ECO:0000269 PubMed:10455114, ECO:0000269 PubMed:11302517}.
Induction: By oleate, through the binding of the OAF1-PIP2 transcriptional activator complex to its promoter ORE element. Expression is also induced during ammonia pulses in yeast colonies, at the beginning of detectable ammonia production. {ECO:0000269 PubMed:10455114, ECO:0000269 PubMed:10639339, ECO:0000269 PubMed:12429834, ECO:0000269 PubMed:9774671}.
Pathway: Lipid metabolism; fatty acid beta-oxidation.
Similarity: Belongs to the enoyl-CoA hydratase/isomerase family. {ECO:0000305}.
Subcellular Location: Peroxisome {ECO:0000269 PubMed:10381339, ECO:0000269 PubMed:10455114, ECO:0000269 PubMed:10639339}.
Subunit: Interacts with ECI1. {ECO:0000269 PubMed:10381339}.
BioCyc pathways: fatty acid beta-oxidation V (unsaturated, odd number, di-isomerase-dependent); oleate beta-oxidation (reductase-dependent); oleate beta-oxidation (reductase-dependent, yeast)
GO function: dodecenoyl-CoA delta-isomerase activity (IDA)
GO process: fatty acid beta-oxidation (IMP)
GO component: peroxisomal matrix (IDA)
Domains: ClpP/crotonase-like domain; Crotonase_core_superfam

Together, these records describe DCI1, putative dodecenoyl-CoA isomerase DCI1 (Saccharomyces cerevisiae S288c).